3-hydroxy-4-methyl-D-kynurenine (cpd36015) in ModelSEED biochemistry

formula C11H14N2O4, charge 0, mass 238.243; SMILES Cc1ccc(C(=O)C[C@@H]([NH3+])C(=O)[O-])c(N)c1O; InChIKey BHPWCYYINLFUDE-SSDOTTSWSA-N

Synonyms: D-3H4MK

MetaCyc CPD-18438; ChEBI 141611

Formed in:
- S-Adenosyl-L-methionine + 3-hydroxy-D-kynurenine => S-Adenosyl-homocysteine + H+ + 3-hydroxy-4-methyl-D-kynurenine (rxn47929, EC 2.1.1.M8)
Consumed in:
- H2O + 3-hydroxy-4-methyl-D-kynurenine => L-Alanine + H+ + 3-Hydroxy-4-methylanthranilate (rxn45725)